USP25 (ubiquitin specific peptidase 25)
Signalling relations curated in SPIKE. Organism: Homo sapiens.

Interacts with: SKIL (Y2H) [PMID 15231748]